L-asparaginyl-[protein] (cpd42376) in ModelSEED biochemistry

Formed in:
- H2O + N(4)-(ADP-D-ribosyl)-L-asparaginyl-[protein] <=> ADPribose + L-asparaginyl-[protein] (rxn54436)
Consumed in:
- UDP-N-acetylglucosamine + L-asparaginyl-[protein] <=> UDP + H+ + N(4)-(N-acetyl-beta-D-glucosaminyl)-L-asparaginyl-[protein] (rxn49073)
- L-asparaginyl-[protein] + a dolichyl diphosphooligosaccharide <=> H+ + Dolichyl diphosphate + N(4)-(oligosaccharide-(1->4)-N-acetyl-beta-D-glucosaminyl-(1->4)-N-acetyl-beta-D-glucosaminyl)-L-asparaginy-[protein] (rxn49520)
- UDP-glucose + L-asparaginyl-[protein] <=> UDP + H+ + N(4)-(beta-D-glucosyl)-L-asparaginyl-[protein] (rxn52191)
- L-asparaginyl-[protein] + alpha-D-Glc-(1->2)-alpha-D-Glc-(1->3)-alpha-D-Glc-(1->3)-alpha-D-Man-(1->2)-alpha-D-Man-(1->2)-alpha-D-Man-(1->3)-[alpha-D-Man-(1->2)-alpha-D-Man-(1->3)-[alpha-D-Man-(1->2)-alpha-D-Man-(1->6)]-alpha-D-Man-(1->6)]-beta-D-Man-(1->4)-beta-D-GlcNAc-(1->4)-alpha-D-GlcNAc-diphosphodolichol <=> H+ + Dolichyl diphosphate + N(4)-(alpha-D-Glc-(1->2)-alpha-D-Glc-(1->3)-alpha-D-Glc-(1->3)-alpha-D-Man-(1->2)-alpha-D-Man-(1->2)-alpha-D-Man-(1->3)-[alpha-D-Man-(1->2)-alpha-D-Man-(1->3)-[alpha-D-Man-(1->2)-alpha-D-Man-(1->6)]-alpha-D-Man-(1->6)]-beta-D-Man-(1->4)-beta-D-GlcNAc-(1->4)-alpha-D-GlcNAc)-L-asparaginyl-[protein] (rxn52943)
- O2 + 2-Oxoglutarate + L-asparaginyl-[protein] <=> CO2 + Succinate + (3S)-3-hydroxy-L-asparaginyl-[protein] (rxn53669)
- H2O + L-asparaginyl-[protein] <=> NH3 + L-aspartyl-[protein] (rxn54284)
- NAD + L-asparaginyl-[protein] <=> H+ + Nicotinamide + N(4)-(ADP-D-ribosyl)-L-asparaginyl-[protein] (rxn54430)